1-(5-O-phospho-beta-D-ribofuranosyl)-5-(sulfanylcarbonyl)pyridin-1-ium-3-carbonyl adenylate (cpd32381) in ModelSEED biochemistry

formula C22H23N6O16P2S, charge -3, mass 722.47; SMILES Nc1ncnc2c1ncn2[C@@H]1O[C@H](COP(=O)([O-])OC(=O)c2cc(C(=O)[S-])c[n+]([C@@H]3O[C@H](COP(=O)([O-])[O-])[C@@H](O)[C@H]3O)c2)[C@@H](O)[C@H]1O; InChIKey BXFOCKPGPXKYAL-HISDBWNOSA-K

Synonyms: 1-(5-O-phospho-beta-D-ribofuranosyl)-5-(sulfanylcarbonyl)pyridinium-3-carbonyl adenylate; PCTMN-adenylate(3-)

MetaCyc CPD-20515; ChEBI 137358

Consumed in:
- PPi + 1-(5-O-phospho-beta-D-ribofuranosyl)-5-(sulfanylcarbonyl)pyridin-1-ium-3-carbonyl adenylate => ATP + H+ + PCTMN (rxn41017)
- L-Cysteine-Desulfurases + 1-(5-O-phospho-beta-D-ribofuranosyl)-5-(sulfanylcarbonyl)pyridin-1-ium-3-carbonyl adenylate <=> AMP + H+ + CPD-20517 (rxn47390)
- 1-(5-O-phospho-beta-D-ribofuranosyl)-5-(sulfanylcarbonyl)pyridin-1-ium-3-carbonyl adenylate + [LarE protein]-L-cysteine <=> AMP + H+ + [LarE protein]-S-[1-(5-O-phosphono-beta-D-ribofuranosyl)-5-(sulfanylcarbonyl)pyridinium-3-carbonyl]-L-cysteine (rxn53762)